Proposed synergistic mechanisms for induction of mitotic cell death in endometrial cancer cells with mutant p53
Strategies for Molecularly Enhanced Chemotherapy to Achieve Synthetic Lethality in Endometrial Tumors with Mutant p53. Xiangbing Meng, et al. Obstet Gynecol Int. 2013;2013:828165. PMC3871910, F7

Proposed synergistic mechanisms for induction of mitotic cell death in endometrial cancer cells with mutant p53. (a) In the absence of functional p53, cells rely on the p38 pathway to maintain the G2/M checkpoint via inactivating phosphorylation of Cdc2 at Tyr15. Inhibition of RTK signaling with BIBF1120 results in premature entry into mitosis, where cells are sensitive to paclitaxel and thus undergo mitotic arrest and cell death. (b) In cells with p53 GOF mutation, the p38 pathway is hyperactivated through increased MKK3 transcription by p53 GOF. Synthetic lethality can be created by combining paclitaxel with BIBF1120 and an HDACi, which presumably disrupts the association of mutant p53 with Hsp90 and leads to its degradation. Alternatively, inhibition of Wee1, downstream of hyperactivated p38, is sufficient to restore sensitivity to paclitaxel.

Candidate Homo sapiens genes, from OCR of the figure and alias matching: WEE1, MYT1, CDC25C, STMN1
